# NUCB2
Organism: Homo sapiens
Protein name: Nucleobindin-2

Receptors in cell-cell communication lists:
1. ERAP1 (Endoplasmic reticulum aminopeptidase 1): listed by CellTalkDB, LIANA consensus, LRdb, NicheNet v1, NicheNet v2, OmniPath ligrecextra, iTALK; PMID 32196115, 16407280